POLR3D: innate immunity interactions
Curated in InnateDB. Organism: Homo sapiens.

Complex of 13 interactors (physical association). tandem affinity purification, kidney cell line, PMID 19631370